MNXR116414: RXN-10614.c

Reaction: adenosine 3',5'-bisphosphate + H(+) + L-thyroxine sulfate = 3'-phosphoadenylyl sulfate + L-thyroxine
Mass and charge balanced.
Compounds:
- adenosine 3',5'-bisphosphate (MNXM1103458; chebi:58343), C10H11N5O10P2, charge -4, SMILES NC1=NC=NC2=C1N=CN2[C@@H]1O[C@H](COP(=O)([O-])[O-])[C@@H](OP(=O)([O-])[O-])[C@H]1O
- H(+) (MNXM1; mnx:PROTON), H, charge 1, SMILES [H+]
- L-thyroxine sulfate (MNXM737745; chebi:176512), C15H10I4NO7S, charge -1, SMILES [NH3+][C@@H](CC1=CC(I)=C(OC2=CC(I)=C(OS(=O)(=O)[O-])C(I)=C2)C(I)=C1)C(=O)[O-]
- 3'-phosphoadenylyl sulfate (MNXM1104555; chebi:58339), C10H11N5O13P2S, charge -4, SMILES NC1=NC=NC2=C1N=CN2[C@@H]1O[C@H](COP(=O)([O-])OS(=O)(=O)[O-])[C@@H](OP(=O)([O-])[O-])[C@H]1O
- L-thyroxine (MNXM726865; chebi:58448), C15H11I4NO4, charge 0, SMILES [NH3+][C@@H](CC1=CC(I)=C(OC2=CC(I)=C(O)C(I)=C2)C(I)=C1)C(=O)[O-]
EC numbers: 2.8.2.1 (aryl sulfotransferase); 2.8.2.n2 (thyroxine sulfotransferase)

The same reaction in each source database:
- MetaCyc RXN-10614: L-thyroxine + 3'-phosphoadenylyl-sulfate => adenosine 3',5'-bisphosphate + H+ + thyroxine sulfate
- Rhea 26422: thyroxine + 3'-phosphoadenylyl sulfate = thyroxine sulfate + adenosine 3',5'-bisphosphate + H(+)
- Rhea 83575: L-thyroxine + 3'-phosphoadenylyl sulfate = L-thyroxine sulfate + adenosine 3',5'-bisphosphate + H(+)
- ModelSEED rxn20973 (RXN-10614.c): 3-phosphoadenylylsulfate + 3,3',5,5'-tetraiodo-L-thyronine = Adenosine 3-5-bisphosphate + H+ + L-tyrosine, O-(3,5-diiodo-4-(sulfooxy)phenyl)-3,5-diiodo-
